(3R)-((2,3-dihydro-5-methyl-3-((4-morpholinyl)methyl)pyrrolo-(1,2,3-de)-1,4-benzoxazin-6-yl)(1-naphthalenyl))methanone (part 2 of 2)
Homo sapiens, Comparative Toxicogenomics Database, MeSH C070417

- [(3R)-((2,3-dihydro-5-methyl-3-((4-morpholinyl)methyl)pyrrolo-(1,2,3-de)-1,4-benzoxazin-6-yl)(1-naphthalenyl))methanone binds to and results in increased activity of CNR2 protein] which results in increased desensitization of G protein-coupled receptor signaling pathway by arrestin, in CHO Cells (PMID 27194477)
- (3R)-((2,3-dihydro-5-methyl-3-((4-morpholinyl)methyl)pyrrolo-(1,2,3-de)-1,4-benzoxazin-6-yl)(1-naphthalenyl))methanone results in increased endosome to lysosome transport, in HEK293 Cells (PMID 27305347)
- [(3R)-((2,3-dihydro-5-methyl-3-((4-morpholinyl)methyl)pyrrolo-(1,2,3-de)-1,4-benzoxazin-6-yl)(1-naphthalenyl))methanone results in increased endosome to lysosome transport] which results in increased transport of CNR1 protein, in HEK293 Cells (PMID 27305347)
- BECN2 protein promotes the reaction [(3R)-((2,3-dihydro-5-methyl-3-((4-morpholinyl)methyl)pyrrolo-(1,2,3-de)-1,4-benzoxazin-6-yl)(1-naphthalenyl))methanone results in increased endosome to lysosome transport], in HEK293 Cells (PMID 27305347)
- BECN2 protein promotes the reaction [[(3R)-((2,3-dihydro-5-methyl-3-((4-morpholinyl)methyl)pyrrolo-(1,2,3-de)-1,4-benzoxazin-6-yl)(1-naphthalenyl))methanone results in increased endosome to lysosome transport] which results in increased transport of CNR1 protein], in HEK293 Cells (PMID 27305347)
- (3R)-((2,3-dihydro-5-methyl-3-((4-morpholinyl)methyl)pyrrolo-(1,2,3-de)-1,4-benzoxazin-6-yl)(1-naphthalenyl))methanone analog results in decreased leukocyte migration, in Monocytes, Cell Line, Tumor (PMID 23539630)
- [(3R)-((2,3-dihydro-5-methyl-3-((4-morpholinyl)methyl)pyrrolo-(1,2,3-de)-1,4-benzoxazin-6-yl)(1-naphthalenyl))methanone binds to and results in increased activity of CNR2 protein] which results in increased negative regulation of adenylate cyclase activity, in CHO Cells (PMID 29906493)
- ridaifen-B inhibits the reaction [[(3R)-((2,3-dihydro-5-methyl-3-((4-morpholinyl)methyl)pyrrolo-(1,2,3-de)-1,4-benzoxazin-6-yl)(1-naphthalenyl))methanone binds to and results in increased activity of CNR2 protein] which results in increased negative regulation of adenylate cyclase activity], in CHO Cells (PMID 29906493)
- (3R)-((2,3-dihydro-5-methyl-3-((4-morpholinyl)methyl)pyrrolo-(1,2,3-de)-1,4-benzoxazin-6-yl)(1-naphthalenyl))methanone results in increased negative regulation of cell migration, in Myeloid Cells, Cell Line, Tumor (PMID 29883990)
- (3R)-((2,3-dihydro-5-methyl-3-((4-morpholinyl)methyl)pyrrolo-(1,2,3-de)-1,4-benzoxazin-6-yl)(1-naphthalenyl))methanone results in increased negative regulation of cell population proliferation, in Decidua, Fibroblasts, Cells, Cultured (PMID 30502353)
- (3R)-((2,3-dihydro-5-methyl-3-((4-morpholinyl)methyl)pyrrolo-(1,2,3-de)-1,4-benzoxazin-6-yl)(1-naphthalenyl))methanone results in increased negative regulation of cell population proliferation, in Endometrium, Stromal Cells, Cell Line (PMID 30502353)
- (3R)-((2,3-dihydro-5-methyl-3-((4-morpholinyl)methyl)pyrrolo-(1,2,3-de)-1,4-benzoxazin-6-yl)(1-naphthalenyl))methanone results in increased negative regulation of cell population proliferation, in Myeloid Cells, Cell Line, Tumor (PMID 29883990)
- AM 281 inhibits the reaction [(3R)-((2,3-dihydro-5-methyl-3-((4-morpholinyl)methyl)pyrrolo-(1,2,3-de)-1,4-benzoxazin-6-yl)(1-naphthalenyl))methanone results in increased negative regulation of cell population proliferation], in Decidua, Fibroblasts, Cells, Cultured (PMID 30502353)
- AM 281 inhibits the reaction [(3R)-((2,3-dihydro-5-methyl-3-((4-morpholinyl)methyl)pyrrolo-(1,2,3-de)-1,4-benzoxazin-6-yl)(1-naphthalenyl))methanone results in increased negative regulation of cell population proliferation], in Endometrium, Stromal Cells, Cell Line (PMID 30502353)
- (3R)-((2,3-dihydro-5-methyl-3-((4-morpholinyl)methyl)pyrrolo-(1,2,3-de)-1,4-benzoxazin-6-yl)(1-naphthalenyl))methanone results in increased negative regulation of mitotic cell cycle, in Placenta, Cell Line, Tumor (PMID 28495606)
- [(3R)-((2,3-dihydro-5-methyl-3-((4-morpholinyl)methyl)pyrrolo-(1,2,3-de)-1,4-benzoxazin-6-yl)(1-naphthalenyl))methanone results in increased negative regulation of receptor recycling] which results in increased negative regulation of protein localization to plasma membrane, in HEK293 Cells (PMID 27305347)
- BECN2 protein promotes the reaction [[(3R)-((2,3-dihydro-5-methyl-3-((4-morpholinyl)methyl)pyrrolo-(1,2,3-de)-1,4-benzoxazin-6-yl)(1-naphthalenyl))methanone results in increased negative regulation of receptor recycling] which results in increased negative regulation of protein localization to plasma membrane], in HEK293 Cells (PMID 27305347)
- BECN2 protein promotes the reaction [[[(3R)-((2,3-dihydro-5-methyl-3-((4-morpholinyl)methyl)pyrrolo-(1,2,3-de)-1,4-benzoxazin-6-yl)(1-naphthalenyl))methanone results in increased negative regulation of receptor recycling] which results in increased negative regulation of protein localization to plasma membrane] which affects the localization of CNR1 protein], in HEK293 Cells (PMID 27305347)
- (3R)-((2,3-dihydro-5-methyl-3-((4-morpholinyl)methyl)pyrrolo-(1,2,3-de)-1,4-benzoxazin-6-yl)(1-naphthalenyl))methanone results in increased negative regulation of receptor recycling, in HEK293 Cells (PMID 27305347)
- [(3R)-((2,3-dihydro-5-methyl-3-((4-morpholinyl)methyl)pyrrolo-(1,2,3-de)-1,4-benzoxazin-6-yl)(1-naphthalenyl))methanone results in increased negative regulation of receptor recycling] which results in increased degradation of CNR1 protein, in HEK293 Cells (PMID 27305347)
- BECN2 protein promotes the reaction [(3R)-((2,3-dihydro-5-methyl-3-((4-morpholinyl)methyl)pyrrolo-(1,2,3-de)-1,4-benzoxazin-6-yl)(1-naphthalenyl))methanone results in increased negative regulation of receptor recycling], in HEK293 Cells (PMID 27305347)
- BECN2 protein promotes the reaction [[(3R)-((2,3-dihydro-5-methyl-3-((4-morpholinyl)methyl)pyrrolo-(1,2,3-de)-1,4-benzoxazin-6-yl)(1-naphthalenyl))methanone results in increased negative regulation of receptor recycling] which results in increased degradation of CNR1 protein], in HEK293 Cells (PMID 27305347)
- [[BECN2 protein results in increased negative regulation of receptor recycling] which results in increased degradation of CNR1 protein] inhibits the reaction [(3R)-((2,3-dihydro-5-methyl-3-((4-morpholinyl)methyl)pyrrolo-(1,2,3-de)-1,4-benzoxazin-6-yl)(1-naphthalenyl))methanone results in decreased chemical synthesis of Cyclic AMP], in HEK293 Cells (PMID 27305347)
- (3R)-((2,3-dihydro-5-methyl-3-((4-morpholinyl)methyl)pyrrolo-(1,2,3-de)-1,4-benzoxazin-6-yl)(1-naphthalenyl))methanone results in increased peptidase activator activity involved in apoptotic process, in Decidua, Fibroblasts, Cells, Cultured (PMID 30502353)
- (3R)-((2,3-dihydro-5-methyl-3-((4-morpholinyl)methyl)pyrrolo-(1,2,3-de)-1,4-benzoxazin-6-yl)(1-naphthalenyl))methanone results in increased peptidase activator activity involved in apoptotic process, in Endometrium, Stromal Cells, Cell Line (PMID 30502353)
- AM 281 inhibits the reaction [(3R)-((2,3-dihydro-5-methyl-3-((4-morpholinyl)methyl)pyrrolo-(1,2,3-de)-1,4-benzoxazin-6-yl)(1-naphthalenyl))methanone results in increased peptidase activator activity involved in apoptotic process], in Decidua, Fibroblasts, Cells, Cultured (PMID 30502353)
- AM 281 inhibits the reaction [(3R)-((2,3-dihydro-5-methyl-3-((4-morpholinyl)methyl)pyrrolo-(1,2,3-de)-1,4-benzoxazin-6-yl)(1-naphthalenyl))methanone results in increased peptidase activator activity involved in apoptotic process], in Endometrium, Stromal Cells, Cell Line (PMID 30502353)
- (3R)-((2,3-dihydro-5-methyl-3-((4-morpholinyl)methyl)pyrrolo-(1,2,3-de)-1,4-benzoxazin-6-yl)(1-naphthalenyl))methanone results in increased positive regulation of apoptotic DNA fragmentation, in Decidua, Fibroblasts, Cells, Cultured (PMID 30502353)
- (3R)-((2,3-dihydro-5-methyl-3-((4-morpholinyl)methyl)pyrrolo-(1,2,3-de)-1,4-benzoxazin-6-yl)(1-naphthalenyl))methanone results in increased positive regulation of apoptotic DNA fragmentation, in Endometrium, Stromal Cells, Cell Line (PMID 30502353)
- (3R)-((2,3-dihydro-5-methyl-3-((4-morpholinyl)methyl)pyrrolo-(1,2,3-de)-1,4-benzoxazin-6-yl)(1-naphthalenyl))methanone inhibits the reaction [Colforsin results in increased positive regulation of CREB transcription factor activity], in HEK293 Cells (PMID 30033591)
- (3R)-((2,3-dihydro-5-methyl-3-((4-morpholinyl)methyl)pyrrolo-(1,2,3-de)-1,4-benzoxazin-6-yl)(1-naphthalenyl))methanone results in increased positive regulation of CREB transcription factor activity, in HEK293 Cells (PMID 30033591)
- Cannabidiol analog inhibits the reaction [(3R)-((2,3-dihydro-5-methyl-3-((4-morpholinyl)methyl)pyrrolo-(1,2,3-de)-1,4-benzoxazin-6-yl)(1-naphthalenyl))methanone results in increased positive regulation of CREB transcription factor activity], in HEK293 Cells (PMID 30033591)
- (3R)-((2,3-dihydro-5-methyl-3-((4-morpholinyl)methyl)pyrrolo-(1,2,3-de)-1,4-benzoxazin-6-yl)(1-naphthalenyl))methanone results in increased positive regulation of G protein-coupled receptor internalization, in HEK293 Cells (PMID 27305347)
- [(3R)-((2,3-dihydro-5-methyl-3-((4-morpholinyl)methyl)pyrrolo-(1,2,3-de)-1,4-benzoxazin-6-yl)(1-naphthalenyl))methanone results in increased positive regulation of G protein-coupled receptor internalization] which results in increased uptake of and results in increased degradation of CNR1 protein, in HEK293 Cells (PMID 27305347)
- BECN2 protein promotes the reaction [(3R)-((2,3-dihydro-5-methyl-3-((4-morpholinyl)methyl)pyrrolo-(1,2,3-de)-1,4-benzoxazin-6-yl)(1-naphthalenyl))methanone results in increased positive regulation of G protein-coupled receptor internalization], in HEK293 Cells (PMID 27305347)
- BECN2 protein promotes the reaction [[(3R)-((2,3-dihydro-5-methyl-3-((4-morpholinyl)methyl)pyrrolo-(1,2,3-de)-1,4-benzoxazin-6-yl)(1-naphthalenyl))methanone results in increased positive regulation of G protein-coupled receptor internalization] which results in increased uptake of and results in increased degradation of CNR1 protein], in HEK293 Cells (PMID 27305347)
- (3R)-((2,3-dihydro-5-methyl-3-((4-morpholinyl)methyl)pyrrolo-(1,2,3-de)-1,4-benzoxazin-6-yl)(1-naphthalenyl))methanone results in increased positive regulation of mitochondrial depolarization, in Decidua, Fibroblasts, Cells, Cultured (PMID 30502353)
- (3R)-((2,3-dihydro-5-methyl-3-((4-morpholinyl)methyl)pyrrolo-(1,2,3-de)-1,4-benzoxazin-6-yl)(1-naphthalenyl))methanone results in increased positive regulation of mitochondrial depolarization, in Endometrium, Stromal Cells, Cell Line (PMID 30502353)
- AM 281 inhibits the reaction [(3R)-((2,3-dihydro-5-methyl-3-((4-morpholinyl)methyl)pyrrolo-(1,2,3-de)-1,4-benzoxazin-6-yl)(1-naphthalenyl))methanone results in increased positive regulation of mitochondrial depolarization], in Decidua, Fibroblasts, Cells, Cultured (PMID 30502353)
- AM 281 inhibits the reaction [(3R)-((2,3-dihydro-5-methyl-3-((4-morpholinyl)methyl)pyrrolo-(1,2,3-de)-1,4-benzoxazin-6-yl)(1-naphthalenyl))methanone results in increased positive regulation of mitochondrial depolarization], in Endometrium, Stromal Cells, Cell Line (PMID 30502353)
- (3R)-((2,3-dihydro-5-methyl-3-((4-morpholinyl)methyl)pyrrolo-(1,2,3-de)-1,4-benzoxazin-6-yl)(1-naphthalenyl))methanone results in increased positive regulation of protein localization to endosome, in HEK293 Cells (PMID 27305347)
- [(3R)-((2,3-dihydro-5-methyl-3-((4-morpholinyl)methyl)pyrrolo-(1,2,3-de)-1,4-benzoxazin-6-yl)(1-naphthalenyl))methanone results in increased positive regulation of protein localization to endosome] which affects the localization of CNR1 protein, in HEK293 Cells (PMID 27305347)
- (3R)-((2,3-dihydro-5-methyl-3-((4-morpholinyl)methyl)pyrrolo-(1,2,3-de)-1,4-benzoxazin-6-yl)(1-naphthalenyl))methanone results in increased positive regulation of protein localization to lysosome, in HEK293 Cells (PMID 27305347)
- [(3R)-((2,3-dihydro-5-methyl-3-((4-morpholinyl)methyl)pyrrolo-(1,2,3-de)-1,4-benzoxazin-6-yl)(1-naphthalenyl))methanone results in increased positive regulation of protein localization to lysosome] which affects the localization of CNR1 protein, in HEK293 Cells (PMID 27305347)
- BECN2 protein promotes the reaction [(3R)-((2,3-dihydro-5-methyl-3-((4-morpholinyl)methyl)pyrrolo-(1,2,3-de)-1,4-benzoxazin-6-yl)(1-naphthalenyl))methanone results in increased positive regulation of protein localization to lysosome], in HEK293 Cells (PMID 27305347)
- BECN2 protein promotes the reaction [[(3R)-((2,3-dihydro-5-methyl-3-((4-morpholinyl)methyl)pyrrolo-(1,2,3-de)-1,4-benzoxazin-6-yl)(1-naphthalenyl))methanone results in increased positive regulation of protein localization to lysosome] which affects the localization of CNR1 protein], in HEK293 Cells (PMID 27305347)
- (3R)-((2,3-dihydro-5-methyl-3-((4-morpholinyl)methyl)pyrrolo-(1,2,3-de)-1,4-benzoxazin-6-yl)(1-naphthalenyl))methanone results in increased positive regulation of reactive oxygen species biosynthetic process, in Decidua, Fibroblasts, Cells, Cultured (PMID 30502353)
- Acetylcysteine inhibits the reaction [(3R)-((2,3-dihydro-5-methyl-3-((4-morpholinyl)methyl)pyrrolo-(1,2,3-de)-1,4-benzoxazin-6-yl)(1-naphthalenyl))methanone results in increased positive regulation of reactive oxygen species biosynthetic process], in Decidua, Fibroblasts, Cells, Cultured (PMID 30502353)
- methyl-beta-cyclodextrin inhibits the reaction [(3R)-((2,3-dihydro-5-methyl-3-((4-morpholinyl)methyl)pyrrolo-(1,2,3-de)-1,4-benzoxazin-6-yl)(1-naphthalenyl))methanone results in increased positive regulation of reactive oxygen species biosynthetic process], in Decidua, Fibroblasts, Cells, Cultured (PMID 30502353)
- (3R)-((2,3-dihydro-5-methyl-3-((4-morpholinyl)methyl)pyrrolo-(1,2,3-de)-1,4-benzoxazin-6-yl)(1-naphthalenyl))methanone results in increased positive regulation of response to endoplasmic reticulum stress, in Decidua, Fibroblasts, Cells, Cultured (PMID 30502353)
- Acetylcysteine inhibits the reaction [(3R)-((2,3-dihydro-5-methyl-3-((4-morpholinyl)methyl)pyrrolo-(1,2,3-de)-1,4-benzoxazin-6-yl)(1-naphthalenyl))methanone results in increased positive regulation of response to endoplasmic reticulum stress], in Decidua, Fibroblasts, Cells, Cultured (PMID 30502353)
- methyl-beta-cyclodextrin inhibits the reaction [(3R)-((2,3-dihydro-5-methyl-3-((4-morpholinyl)methyl)pyrrolo-(1,2,3-de)-1,4-benzoxazin-6-yl)(1-naphthalenyl))methanone results in increased positive regulation of response to endoplasmic reticulum stress], in Decidua, Fibroblasts, Cells, Cultured (PMID 30502353)
- (3R)-((2,3-dihydro-5-methyl-3-((4-morpholinyl)methyl)pyrrolo-(1,2,3-de)-1,4-benzoxazin-6-yl)(1-naphthalenyl))methanone results in increased programmed DNA elimination by chromosome breakage, in Neurons, Cell Line, Tumor, Cell Nucleus (PMID 30776504)
- (3R)-((2,3-dihydro-5-methyl-3-((4-morpholinyl)methyl)pyrrolo-(1,2,3-de)-1,4-benzoxazin-6-yl)(1-naphthalenyl))methanone affects regulation of mitochondrial membrane potential, in Placenta, Cell Line, Tumor (PMID 28495606)
- (3R)-((2,3-dihydro-5-methyl-3-((4-morpholinyl)methyl)pyrrolo-(1,2,3-de)-1,4-benzoxazin-6-yl)(1-naphthalenyl))methanone affects regulation of mitochondrial membrane potential, in Placenta, Trophoblasts, Cells, Cultured (PMID 28495606)
- AM 281 inhibits the reaction [(3R)-((2,3-dihydro-5-methyl-3-((4-morpholinyl)methyl)pyrrolo-(1,2,3-de)-1,4-benzoxazin-6-yl)(1-naphthalenyl))methanone affects regulation of mitochondrial membrane potential], in Placenta, Cell Line, Tumor (PMID 28495606)
- (3R)-((2,3-dihydro-5-methyl-3-((4-morpholinyl)methyl)pyrrolo-(1,2,3-de)-1,4-benzoxazin-6-yl)(1-naphthalenyl))methanone results in decreased wound healing, spreading of cells, in Neurons, Cell Line, Tumor, Cell Nucleus (PMID 30776504)
